Metabolic reprogramming of cancer cells and the immunosuppressive modulation of the tumor microenvironment (TME)
Neutrophil extracellular traps and metabolic reprogramming in renal cell carcinoma: implications for tumor progression and immune-based therapeutics. Asif Shahzad, et al. Cancer Biol Med. 2025 Nov 15;22(11). PMC12624812, F5

Metabolic reprogramming of cancer cells and the immunosuppressive modulation of the tumor microenvironment (TME). This schematic illustrates the stepwise metabolic adaptations in proliferative cancer cells and the consequences for immune suppression within the surrounding tumor microenvironment. (A) Metabolic shift in proliferative cells (1–4): 1. Aerobic glycolysis (Warburg effect); rapidly dividing cancer cells shift from oxidative phosphorylation to aerobic glycolysis, despite its lower ATP yield, to sustain rapid proliferation. 2. Glucose uptake and utilization; increased glucose uptake fuels this pathway, providing a continuous source of carbon. 3. Mitochondrial oxidative metabolism in quiescent cells; in contrast, non-proliferating, differentiated cells primarily rely on mitochondrial OXPHOS via the TCA cycle and ETC for efficient ATP production. 4. Redirection of intermediates; glycolytic intermediates are rerouted into anabolic pathways, supplying precursors for nucleotide, amino acid, and lipid biosynthesis as well as regulatory networks that sustain rapid cell growth and division. (B) Biosynthetic and redox pathways (5–10): 5. Pentose phosphate pathway; glycolytic intermediates feed into the PPP, generating NADPH for reductive biosynthesis and maintaining redox balance. 6. Serine-glycine-one-carbon metabolism; glycolytic intermediate 3-phosphoglycerate is diverted into this pathway, supporting nucleotide synthesis and methylation reactions essential for sustained cellular proliferation. 7. Hexosamine synthesis; F-6-P from glycolysis is utilized in this pathway to produce substrates required for protein and lipid glycosylation, as well as other cellular regulatory processes essential for tumor growth. 8. Conversion to pyruvate and lactate production: in parallel, 3-phosphoglycerate also continues through glycolysis to form pyruvate, which is converted to lactate and H+. This lactate production contributes to acidification of the tumor microenvironment and supports immune evasion. 9. Glutamine metabolism; glutamine-derived α-ketoglutarate replenishes TCA cycle intermediates (anaplerosis) and supports anabolic processes, such as amino acid and nucleotide synthesis. 10. Oxygen consumption in mitochondria; oxygen from the surrounding microenvironment is taken up by cancer cells and utilized as the terminal electron acceptor in mitochondrial OXPHOS, supporting ATP production while contributing to local hypoxia in the tumor microenvironment. (C) Metabolic remodeling of the TME (11–14): 11. Nutrient competition and hypoxia; High metabolic demand creates nutrient-depleted and hypoxic conditions that impair immune cell function. 12. Accumulation of metabolic byproducts; metabolites, such as tryptophan and arginine, accumulate in the TME, leading to acidification and generating immunosuppressive signals that inhibit effector immune cell function. 13. Expression of immunomodulatory ectoenzymes; tumor and stromal cells express enzymes, such as IDO, ARG1, and CD39/73, which degrade tryptophan, arginine, and ATP, respectively. 14. Production of immunosuppressive metabolites; resulting metabolites, like kynurenine and adenosine, inhibit T cell and natural killer cell activity, promoting immune evasion. ARG1, arginase 1; CD39/73, ecto-5′-nucleotidase; ETC, electron transport chain; IDO, indoleamine 2,3-dioxygenase; NAD, nicotinamide adenine dinucleotide; NADPH, reduced nicotinamide adenine dinucleotide phosphate; PPP, pentose phosphate pathway; TCA, tricarboxylic acid cycle; TME, tumor microenvironment
